Reaction: (6S)-5-formyl-5,6,7,8-tetrahydrofolate (MNXM1091982) + H2O (WATER) = 5-Formylpteroate (MNXM166549) + L-glutamate (MNXM741173)
Not balanced or not checked.
Compounds:
- (6S)-5-formyl-5,6,7,8-tetrahydrofolate (MNXM1091982; chebi:57457), C20H21N7O7, charge -2, SMILES NC1=NC2=C(C(=O)N1)N(C=O)[C@@H](CNC1=CC=C(C(=O)N[C@@H](CCC(=O)[O-])C(=O)[O-])C=C1)CN2
- H2O (WATER; mnx:WATER), H2O, charge 0, SMILES [H]O[H]
- 5-Formylpteroate (MNXM166549; sabiorkM:28177)
- L-glutamate (MNXM741173; chebi:29985), C5H8NO4, charge -1, SMILES [NH3+][C@@H](CCC(=O)[O-])C(=O)[O-]

The same reaction in each source database:
- SABIO-RK: H2O + 5-Formyltetrahydrofolate = L-Glutamate + 5-Formylpteroate

Names: glutamate carboxypeptidase
EC numbers: 3.4.17.11 (glutamate carboxypeptidase)
Source identifiers: SABIO-RK 12932
MetaNetX MNXR131608
